Organism: Homo sapiens

Receptors in cell-cell communication lists:
- KIT (Mast/stem cell growth factor receptor Kit): listed by Kirouac 2010

Ligand: KIT ligand (KITLG / stem cell factor)